Srfbp1 (MGI:MGI:1914472)
GO-CAM causal activity model. Organism: Mus musculus.

Annotated activities:
- Srfbp1 has protein binding; input Hesx1 [physical interaction: PMID 17931718]
Other statements:
- Srfbp1 (located in nucleus) [direct assay: PMID 15492011]